Reaction: CTP + MocA-M1 <-> Enzyme-ligand complex (SABIO-RK)

Also curated for: Escherichia coli EC 2.7.7.76 molybdenum cofactor cytidylyltransferase (PMID 21081498).